Causal activity model. Organism: Mus musculus.

1. activity of Abcc1 [mutant phenotype: PMID 12296850]
   is causally upstream of or within step 2 (immune response) [mutant phenotype: PMID 12296850]

2. immune response
   occurs in: lung [PMID 12296850]

3. activity of Abcc1 [mutant phenotype: PMID 12296850]
   is causally upstream of or within step 4 (type II interferon production) [mutant phenotype: PMID 12296850]

4. type II interferon production
   occurs in: T-helper 1 cell [PMID 12296850]
   part of: response to Gram-positive bacterium [PMID 12296850]

5. activity of Abcc1 [mutant phenotype: PMID 12296850]
   is causally upstream of or within step 6 (granuloma formation) [mutant phenotype: PMID 12296850]

6. granuloma formation
   occurs in: lung [PMID 12296850]
   part of: response to Gram-positive bacterium [PMID 12296850]

7. activity of Abcc1 [mutant phenotype: PMID 12296850]
   is causally upstream of or within step 8 (biological process involved in interspecies interaction between organisms) [mutant phenotype: PMID 12296850]

8. biological process involved in interspecies interaction between organisms
   occurs in: lung [PMID 12296850]
   At 5 weeks postinfection, M. tuberculosis outgrowth was enhanced in lungs and livers of Mrp1(–/–) mice

9. activity of Abcc1 [mutant phenotype: PMID 12296850]
   is causally upstream of or within step 10 (biological process involved in interspecies interaction between organisms) [mutant phenotype: PMID 12296850]

10. biological process involved in interspecies interaction between organisms
   occurs in: liver [PMID 12296850]
   At 5 weeks postinfection, M. tuberculosis outgrowth was enhanced in lungs and livers of Mrp1(–/–) mice

Gene products: Abcc1

Model: Abcc1 mouse PMID:12296850